MNXR115651: Fe-enterobactin-ABC transport

Reaction: H(+) (MNXM1) [side 1] + ADP (MNXM40333) [side 1] + Fe(III)-enterobactin (MNXM730708) [side 1] + phosphate (MNXM9) [side 1] = ATP (MNXM3) [side 1] + Fe(III)-enterobactin (MNXM730708) [side 2] + H2O (WATER) [side 1]
Mass and charge balanced. Transport between compartments.
Compounds:
- H(+) (MNXM1; mnx:PROTON), H, charge 1, SMILES [H+]
- ADP (MNXM40333; chebi:456216), C10H12N5O10P2, charge -3, SMILES NC1=NC=NC2=C1N=CN2[C@@H]1O[C@H](COP(=O)([O-])OP(=O)([O-])[O-])[C@@H](O)[C@H]1O
- Fe(III)-enterobactin (MNXM730708; chebi:28199), C30H21FeN3O15, charge -3, SMILES O=C1N[C@H]2COC(=O)[C@@H]3COC(=O)[C@H](COC2=O)NC(=O)C2=C4O[Fe-3]56(OC7=CC=CC1=C7O5)(OC1=CC=CC(=C1O6)C(=O)N3)OC4=CC=C2
- phosphate (MNXM9; chebi:43474), HO4P, charge -2, SMILES [H]OP(=O)([O-])[O-]
- ATP (MNXM3; chebi:30616), C10H12N5O13P3, charge -4, SMILES NC1=NC=NC2=C1N=CN2[C@@H]1O[C@H](COP(=O)([O-])OP(=O)([O-])OP(=O)([O-])[O-])[C@@H](O)[C@H]1O
- H2O (WATER; mnx:WATER), H2O, charge 0, SMILES [H]O[H]
EC numbers: 3.6.3.34 (Transferred entry: 7.2.2.16); 7.2.2.17 (ABC-type ferric enterobactin transporter); 7.2.2.q

The same reaction in each source database:
- MetaCyc ABC-10-RXN: ATP [inside] + iron(III)-enterobactin complex [outside] + H2O [inside] => ADP [inside] + phosphate [inside] + iron(III)-enterobactin complex [inside] + H+ [inside]
- ModelSEED rxn05190 (Fe-enterobactin-ABC transport; FEETERabc; Fe-enterobactin transport via ABC system): H2O [inside] + ATP [inside] + Fe-enterochlin [outside] = ADP [inside] + Phosphate [inside] + H+ [inside] + Fe-enterochlin [inside]
- ModelSEED rxn08501 (Fe-enterobactin transport via ABC system (periplasm); FEENTERabcpp; Fe-enterobactin transport via ABC system; Fe-enterobactin-ABC transport): H2O [inside] + ATP [inside] + Fe-enterochlin [outside] = ADP [inside] + Phosphate [inside] + H+ [inside] + Fe-enterochlin [inside]
- ModelSEED rxn27626 (ABC-10-RXN.cp): H2O [inside] + ATP [inside] + ferric enterobactin [outside] = ADP [inside] + Phosphate [inside] + H+ [inside] + ferric enterobactin [inside]
